Regulation of hepcidin antimicrobial peptide (HAMP) expression
Laboratory use of hepcidin in renal transplant recipients. Lucija Šimetić, et al. Biochem Med (Zagreb). 2016 Feb 15;26(1):34-52. PMC4783088, F2

Regulation of hepcidin antimicrobial peptide (HAMP) expression. Iron abundance (high Fe) induces bone morphogenic proteins (BMPs) binding to their receptor (BMP-R) and SMAD-mediated induction of HAMP. Membrane hemojuvelin (mHJV) is a BMP co-receptor. Matriptase-2 (MT-2) is active in iron deficiency and hypoxia, inhibits BMP signal transmission. Solubile hemojuvelin (sHJV) is cleaved from HJV by furine convertase or type II transmembrane serin protease TMPRSS6. It competes with sHJV in BMP and has a negative effect on BMP signal transmission. High iron concentration causes binding of transferring-iron complex (TR-Fe) to transferrin receptor 1 (TfR1). This binding displaces hereditary hemochromatosis protein (HFE) and signals HAMP induction, through interaction with transferrin receptor 2 (TfR2) and extracellular-signal-regulated kinases 1/2 (ERK1/2) signal pathway. Inflammation stimulates hepcidin production trough two mediators, interleukin-6 (IL-6) and activin B. IL-6 binds to IL-6 receptor (IL-6-R) on hepatocyte and activates Janus kinase 2/signal transducer and activator of transcription 3 (JAK2/STAT 3) signal pathway. Activin B binds to BMP-R and activates SMADs. Both inflammatory mediators have a positive effect on HAMP expression. Anemia causes an increase in production of erythropoietin that binds to erythropoietin receptor (EPO-R) and down-regulates expression of signaling protein CCAAT/enhancer-binding protein α (C/EBPα) and hepcidin. The mechanisms of hypoxia inducible factor (HIF), growth differentiation factor 15 (GDF15) and twisted gastrulation (TWSG) as HAMP modulators is still controversial.

Automatic matches of the figure's words to Homo sapiens gene names (unchecked): GDF15, EPO, HFE, TFR2, HAMP, EBP
Automatic matches of the figure's words to Mus musculus gene names (unchecked): Gdf15, Epo, Epor, Hfe, Tfr2, Stat3, Hamp, Ebp, Tir1
